EC 1.1.1.202: 1,3-propanediol dehydrogenase (BRENDA) (part 2 of 3)

Metals and ions:
- addition of Co2+, Ni2+, or Mg2+ do not significantly affect PDOR activity at 5 mM; Levilactobacillus brevis [Qi 2016]
- no effects by NaCl, NH4Cl, and MgCl2 at 1 mM; Klebsiella pneumoniae [Lama 2015]
- the highest enzyme activity occurs with Mn2+, while the enzyme activity declines by 60-90% with other cations; Clostridium pasteurianum, Clostridium butyricum [Jiang 2016]
- Ca2+; Levilactobacillus brevis, Lentilactobacillus buchneri [Veiga-da-Cunha 1992]
- Ca2+ (activates); Levilactobacillus brevis, Lentilactobacillus buchneri [Jiang 2016]
- Fe2+; Citrobacter freundii, Levilactobacillus brevis, Lentilactobacillus buchneri, Thermotoga maritima [Daniel 1995, Veiga-da-Cunha 1992, Schwarzenbacher 2003]
- Fe2+ (activates to 150% at 5 mM, the enzyme contains two Fe2+-binding motifs, amino acid residues Asp189, Gln193, His258, and His272, are involved in the Fe2+ binding); Levilactobacillus brevis [Qi 2016]
- Fe2+ (required, activates); Klebsiella pneumoniae, Clostridium pasteurianum, Levilactobacillus brevis, Clostridium butyricum, Citrobacter freundii, Lentilactobacillus buchneri, Clostridium perfringens, Thermotoga maritima, Limosilactobacillus reuteri [Jiang 2016]
- K+ (activates); Limosilactobacillus reuteri [Jiang 2016]
- K+ (highest levels of activity in presence of 100 mM K+); Limosilactobacillus reuteri [Talarico 1990]
- Li+; Clostridium butyricum [Malaoui 2000]
- Li+ (activates); Clostridium butyricum [Jiang 2016]
- Mg2+; Levilactobacillus brevis, Lentilactobacillus buchneri [Veiga-da-Cunha 1992]
- Mg2+ (activates); Levilactobacillus brevis, Lentilactobacillus buchneri [Jiang 2016]
- Mn2+; Citrobacter freundii, Clostridium butyricum, Levilactobacillus brevis, Lentilactobacillus buchneri [Daniel 1995, Malaoui 2000, Veiga-da-Cunha 1992]
- Mn2+ (activates); Klebsiella pneumoniae, Pantoea agglomerans, Clostridium pasteurianum, Levilactobacillus brevis, Clostridium butyricum, Citrobacter freundii, Lentilactobacillus buchneri, Clostridium perfringens, Thermotoga maritima, Limosilactobacillus reuteri [Jiang 2016]
- Mn2+ (activates to 280% at 5 mM); Levilactobacillus brevis [Qi 2016]
- Na+; Clostridium butyricum [Malaoui 2000]
- Na+ (activates); Klebsiella pneumoniae, Clostridium butyricum [Jiang 2016]
- NH4+ (activates); Klebsiella pneumoniae [Jiang 2016]
- Ni2+ (located near active site, crystallization data. The activity with 1,3-propanediol is highly dependent on the presence of Ni2+); Oenococcus oeni [Elleuche 2013]

Activators (+):
- poor effects by EDTA, 2-mercaptoethanol, and sodium carbazide; Klebsiella pneumoniae [Lama 2015]
- fumarate (25% activation of the enzyme, enhances the production of 1,3-propanediol from glycerol and the glycerol consumption in vivo); Klebsiella pneumoniae [Lin 2005]
- glycerol; Escherichia coli, Klebsiella pneumoniae [Tang 2009, Chen 2009, Zhao 2009b, Hao 2008b]
- glycerol (at concentrations around 16 g/l, regulation, overview); Klebsiella pneumoniae [Nemeth 2003]
- isopropyl-beta-D-thiogalactoside (inducer of gene expression, results in the increased activity of PDOR in LB medium); Klebsiella pneumoniae [Chen 2009]
- isopropyl-D-thiogalactoside (DhaT activity in the AK strain harboring pBR-dhaT-orfWX remarkably increases in the presence of isopropyl-D-thiogalactoside, although the activity is not proportional to the concentration of the inducer); Klebsiella pneumoniae [Seo 2009a]

Inhibitors (-):
- in LB media, almost no activity of PDOR in Klebsiella pneumoniae ACCC10082, while it is higher in fermentation medium; Klebsiella pneumoniae [Chen 2009]
- poor effects by LiCl, DTT and sodium bisulfite at 1 mM; Klebsiella pneumoniae [Lama 2015]
- when the concentration of 3-hydroxypropanal increases to a higher level in medium (ac 10 mmol/L), the activity of 1,3-propanediol oxidoreductase in cell decreases correspondingly, which leads to decrease of the 3-hydroxypropanal conversion rate, then the 3-hydroxypropanal concentration increasing is accelerated furthermore; Klebsiella pneumoniae [Hao 2008b]
- with 100 mM Na+, Li+, Mg2+ or NH4+ in addition to K+: 13-23% decrease in activity; Limosilactobacillus reuteri [Talarico 1990]
- 1,10-phenanthroline; Klebsiella pneumoniae [Johnson 1987]
- 2,2'-dipyridyl (reactivation by Mn2+ or Fe2+); Klebsiella pneumoniae [Johnson 1987]
- 8-hydroxyquinoline; Klebsiella pneumoniae [Johnson 1987]
- Ag+ (complete inhibition at 1 mM); Klebsiella pneumoniae [Lama 2015]
- Ca2+ (slight inhibition at 5 mM); Levilactobacillus brevis [Qi 2016]
- Co2+ (29% inhibition at 1 mM); Klebsiella pneumoniae [Lama 2015]
- Cu2+ (47% inhibition at 1 mM); Klebsiella pneumoniae [Lama 2015]
- EDTA (50 mM is necessary to obtain a 50% inhibition of enzymatic activity); Klebsiella pneumoniae [Marcal 2009]
- EDTA (91% inhibition at 5 mM); Levilactobacillus brevis [Qi 2016]
- glycerol (at high concentration above 40 g/l, overview); Klebsiella pneumoniae [Nemeth 2003]
- Hg2+ (complete inhibition at 1 mM); Klebsiella pneumoniae [Lama 2015]
- imidazole (activity is reduced down to 32% in the presence of 1 mM imidazole and addition of 250 mM results in complete inactivity); Oenococcus oeni [Elleuche 2013]
- KCl (17% inhibition at 1 mM); Klebsiella pneumoniae [Lama 2015]
- Ni2+ (29% inhibition at 1 mM); Klebsiella pneumoniae [Lama 2015]
- PMSF (85% inhibition at 5 mM); Levilactobacillus brevis [Qi 2016]
- Zn2+ (38% inhibition at 1 mM); Klebsiella pneumoniae [Lama 2015]
- Zn2+ (slight inhibition at 5 mM); Levilactobacillus brevis [Qi 2016]

Ki:
- 12.09 mM for glycerol (pH 9.0, 25°C); Klebsiella pneumoniae [Nemeth 2003]

KM:
- Michaelis-Menten kinetics; Citrobacter freundii [Qi 2014]
- mathematical description and modelling of reaction and reaction kinetics, overview; Klebsiella pneumoniae [Nemeth 2008]
- 0.0116 mM for NADH (pH 7.5, 37°C); Levilactobacillus brevis [Qi 2016]
- 0.013 mM for NADH; Levilactobacillus brevis, Lentilactobacillus buchneri [Veiga-da-Cunha 1992]
- 0.015 mM for NADH (wild-type, pH 7.4, 37°C); Klebsiella pneumoniae [Ma 2010b]
- 0.019 mM for NADH (with propionaldehyde as cosubstrate, at pH 9.0 and 37°C); Clostridium butyricum [Yun 2018]
- 0.03 mM for NADH (pH 7.0, 37°C); Klebsiella pneumoniae [Lama 2015]
- 0.033 mM for NADH; Citrobacter freundii [Daniel 1995]
- 0.05 mM for NAD+ (pH 9.0, 60°C); Oenococcus oeni [Elleuche 2013]
- 0.06 mM for NADH; Clostridium butyricum [Malaoui 2000]
- 0.076 mM for NAD+; Levilactobacillus brevis [Veiga-da-Cunha 1992]
- 0.0904 mM for NAD+ (pH 9.5, 25°C); Levilactobacillus brevis [Qi 2016]
- 0.107 mM for NAD+ (with propane-1,3-diol as cosubstrate, at pH 11.0 and 30°C); Clostridium butyricum [Yun 2018]
- 0.14 mM for NADPH (mutant D41G, pH 7.4, 37°C); Klebsiella pneumoniae [Ma 2010b]
- 0.15 mM for NAD+; Limosilactobacillus reuteri [Talarico 1990]
- 0.17 mM for propionaldehyde; Clostridium butyricum [Malaoui 2000]
- 0.2 mM for NAD+ (wild-type, pH 7.4, 37°C); Klebsiella pneumoniae [Ma 2010b]
- 0.2 mM for NADH (pH 8.0, 60°C); Oenococcus oeni [Elleuche 2013]
- 0.21 mM for NAD+ (pH 9.5, 30°C, recombinant enzyme); Klebsiella pneumoniae [Fenghuan 2005]
- 0.23 mM for NAD+ (pH 9.0, 55°C); Klebsiella pneumoniae [Lama 2015]
- 0.3 mM for NAD+; Citrobacter freundii [Daniel 1995]
- 0.31 mM for NAD+; Klebsiella pneumoniae [Johnson 1987]
- 0.36 mM for propionaldehyde (at pH 9.0 and 37°C); Clostridium butyricum [Yun 2018]
- 0.37 mM for NAD+; Lentilactobacillus buchneri [Veiga-da-Cunha 1992]
- 0.48 mM for NAD+ (mutant D41G, pH 7.4, 37°C); Klebsiella pneumoniae [Ma 2010b]
- 0.48 mM for NADH (mutant D41G, pH 7.4, 37°C); Klebsiella pneumoniae [Ma 2010b]
- 0.77 mM for 3-hydroxypropanal (pH 7.0, 37°C); Klebsiella pneumoniae [Lama 2015]
- 0.94 mM for propionaldehyde (pH 7.0, 37°C); Klebsiella pneumoniae [Lama 2015]
- 0.97 mM for NADP+ (mutant D41G, pH 7.4, 37°C); Klebsiella pneumoniae [Ma 2010b]
- 1.25 mM for 3-hydroxypropanal (pH 7.5, 37°C); Levilactobacillus brevis [Qi 2016]
- 1.25 mM for Propane-1,3-diol; Citrobacter freundii [Daniel 1995]
- 1.28 mM for Propane-1,3-diol (pH 10.5, 25°C); Citrobacter freundii [Qi 2013]
- 10.05 mM for 3-hydroxypropanal (pH 8.0, 37°C); Citrobacter freundii [Qi 2013]
- 11 mM for propionaldehyde; Citrobacter freundii [Daniel 1995]
- 11.5 mM for 1,2-propanediol (pH 9.0, 60°C); Oenococcus oeni [Elleuche 2013]
- 14 mM for Propane-1,3-diol; Lentilactobacillus buchneri [Veiga-da-Cunha 1992]
- 16.1 mM for formaldehyde (pH 7.0, 37°C); Klebsiella pneumoniae [Lama 2015]
- 16.7 mM for Propane-1,3-diol; Klebsiella pneumoniae [Marcal 2009]
- 18 mM for Propane-1,3-diol; Klebsiella pneumoniae [Johnson 1987]
- 2 mM for Propane-1,3-diol; Levilactobacillus brevis [Veiga-da-Cunha 1992]
- 2.16 mM for Valeraldehyde (pH 7.0, 37°C); Klebsiella pneumoniae [Lama 2015]
- 2.26 mM for Propane-1,3-diol (pH 9.5, 25°C); Levilactobacillus brevis [Qi 2016]
- 2.78 mM for Propane-1,3-diol (at pH 11.0 and 30°C); Clostridium butyricum [Yun 2018]
- 26 mM for glyceraldehyde; Levilactobacillus brevis [Veiga-da-Cunha 1992]
- 26.7 mM for 1,3-Propanediol (pH 9.0, 60°C); Oenococcus oeni [Elleuche 2013]
- 29 mM for glyceraldehyde; Lentilactobacillus buchneri [Veiga-da-Cunha 1992]
- 300 mM for glycerol; Levilactobacillus brevis [Veiga-da-Cunha 1992]
- 4.2 mM for Butyraldehyde (pH 7.0, 37°C); Klebsiella pneumoniae [Lama 2015]
- 4.25 mM for acetaldehyde (pH 7.0, 37°C); Klebsiella pneumoniae [Lama 2015]
- 7.44 mM for Propane-1,3-diol (pH 9.0, 55°C); Klebsiella pneumoniae [Lama 2015]
- 700 mM for glycerol; Lentilactobacillus buchneri [Veiga-da-Cunha 1992]
- 8.5 mM for Propane-1,3-diol (pH 9.5, 30°C, recombinant enzyme); Klebsiella pneumoniae [Fenghuan 2005]
- 8.9 mM for 3-hydroxypropanal (pH and temperature not specified in the publication); Citrobacter freundii [Qi 2014]

kcat:
- 1 s-1 for Valeraldehyde (pH 7.0, 37°C); Klebsiella pneumoniae [Lama 2015]
- 1.1 s-1 for propionaldehyde (pH 7.0, 37°C); Klebsiella pneumoniae [Lama 2015]
- 1.6 s-1 for formaldehyde (pH 7.0, 37°C); Klebsiella pneumoniae [Lama 2015]
- 11.83 s-1 for NADP+ (mutant D41G, pH 7.4, 37°C); Klebsiella pneumoniae [Ma 2010b]
- 187.4 s-1 for NADPH (mutant D41G, pH 7.4, 37°C); Klebsiella pneumoniae [Ma 2010b]
- 411.6 s-1 for NADH (mutant D41G, pH 7.4, 37°C); Klebsiella pneumoniae [Ma 2010b]
- 5.2 s-1 for acetaldehyde (pH 7.0, 37°C); Klebsiella pneumoniae [Lama 2015]
- 51.99 s-1 for NAD+ (wild-type, pH 7.4, 37°C); Klebsiella pneumoniae [Ma 2010b]
- 59.4 s-1 for 3-hydroxypropanal (pH 7.0, 37°C); Klebsiella pneumoniae [Lama 2015]
- 59.5 s-1 for NADH (pH 7.0, 37°C); Klebsiella pneumoniae [Lama 2015]
- 8.7 s-1 for Butyraldehyde (pH 7.0, 37°C); Klebsiella pneumoniae [Lama 2015]
- 82.33 s-1 for NAD+ (mutant D41G, pH 7.4, 37°C); Klebsiella pneumoniae [Ma 2010b]
- 9.7 s-1 for NAD+ (pH 9.0, 55°C); Klebsiella pneumoniae [Lama 2015]
- 9.98 s-1 for Propane-1,3-diol (pH 9.0, 55°C); Klebsiella pneumoniae [Lama 2015]
- 90.64 s-1 for NADH (wild-type, pH 7.4, 37°C); Klebsiella pneumoniae [Ma 2010b]

kcat/KM:
- 0.01 mM-1 s-1 for 1,2-propanediol (pH 9.0, 60°C); Oenococcus oeni [Elleuche 2013]
- 0.01 mM-1 s-1 for 1,3-Propanediol (pH 9.0, 60°C); Oenococcus oeni [Elleuche 2013]
- 0.1 mM-1 s-1 for formaldehyde (pH 7.0, 37°C); Klebsiella pneumoniae [Lama 2015]
- 0.5 mM-1 s-1 for Valeraldehyde (pH 7.0, 37°C); Klebsiella pneumoniae [Lama 2015]
- 1.1 mM-1 s-1 for Propane-1,3-diol (pH 9.0, 55°C); Klebsiella pneumoniae [Lama 2015]
- 1.1 mM-1 s-1 for propionaldehyde (pH 7.0, 37°C); Klebsiella pneumoniae [Lama 2015]
- 1.2 mM-1 s-1 for acetaldehyde (pH 7.0, 37°C); Klebsiella pneumoniae [Lama 2015]
- 12.2 mM-1 s-1 for NADP+ (mutant D41G, pH 7.4, 37°C); Klebsiella pneumoniae [Ma 2010b]
- 12.9 mM-1 s-1 for NADH (pH 8.0, 60°C); Oenococcus oeni [Elleuche 2013]
- 1338 mM-1 s-1 for NADPH (mutant D41G, pH 7.4, 37°C); Klebsiella pneumoniae [Ma 2010b]
- 172 mM-1 s-1 for NAD+ (mutant D41G, pH 7.4, 37°C); Klebsiella pneumoniae [Ma 2010b]
- 1723 mM-1 s-1 for NADH (pH 7.0, 37°C); Klebsiella pneumoniae [Lama 2015]
- 2.1 mM-1 s-1 for Butyraldehyde (pH 7.0, 37°C); Klebsiella pneumoniae [Lama 2015]
- 260 mM-1 s-1 for NAD+ (wild-type, pH 7.4, 37°C); Klebsiella pneumoniae [Ma 2010b]
- 4.9 mM-1 s-1 for NAD+ (pH 9.0, 60°C); Oenococcus oeni [Elleuche 2013]
- 42 mM-1 s-1 for NAD+ (pH 9.0, 55°C); Klebsiella pneumoniae [Lama 2015]
- 6043 mM-1 s-1 for NADH (wild-type, pH 7.4, 37°C); Klebsiella pneumoniae [Ma 2010b]
- 76.6 mM-1 s-1 for 3-hydroxypropanal (pH 7.0, 37°C); Klebsiella pneumoniae [Lama 2015]
- 858 mM-1 s-1 for NADH (mutant D41G, pH 7.4, 37°C); Klebsiella pneumoniae [Ma 2010b]

Specific activity:
- nucleotide pools of wild-type Clostridium butyricum strain VPI 3266 and recombinant Clostridium acetobutylicum mutant strain DG1; Clostridium butyricum [Gonzalez-Pajuelo 2006]
- 0.37 µmol/min/mg (wild-type Clostridium butyricum strain VPI 3266); Clostridium butyricum [Gonzalez-Pajuelo 2006]
- 1.1 µmol/min/mg (pH 9.0, 60°C); Oenococcus oeni [Elleuche 2013]
- 1.2 µmol/min/mg (recombinant enzyme in Clostridium acetobutylicum mutant strain DG1); Clostridium butyricum [Gonzalez-Pajuelo 2006]
- 1.7 µmol/min/mg; Clostridium pasteurianum [Luers 1997]
- 1.7 µmol/min/mg (with propane-1,2-diol as substrate, at pH 11.0 and 30°C); Clostridium butyricum [Yun 2018]
- 1.9 µmol/min/mg (crude cell extract with recombinant His-tagged enzyme, substrate propane-1,3-diol, pH 9.0, 55°C); Klebsiella pneumoniae [Lama 2015]
- 1.9 µmol/min/mg (with glycerol as substrate, at pH 11.0 and 30°C); Clostridium butyricum [Yun 2018]
- 11 µmol/min/mg (pH and temperature not specified in the publication); Citrobacter freundii [Jiang 2016]
- 13.1 µmol/min/mg (purified recombinant His-tagged enzyme, substrate propane-1,3-diol, pH 9.0, 55°C); Klebsiella pneumoniae [Lama 2015]
- 13.7 µmol/min/mg (crude cell extract with recombinant His-tagged enzyme, substrate 3-hydroxypropanal, pH 7.0, 37°C); Klebsiella pneumoniae [Lama 2015]
- 25.7 µmol/min/mg (with propionaldehyde as substrate, at pH 9.0 and 37°C); Clostridium butyricum [Yun 2018]
- 3.42 µmol/min/mg (pH and temperature not specified in the publication); Pantoea agglomerans [Jiang 2016]
- 3.8 µmol/min/mg (native enzyme); Klebsiella pneumoniae [Wang 2007]
- 32.6 µmol/min/mg (purified recombinant His-tagged enzyme, substrate propane-1,3-diol, pH 9.5, 25°C); Levilactobacillus brevis [Qi 2016]
- 37 µmol/min/mg; Klebsiella pneumoniae [Johnson 1987]
- 37 µmol/min/mg (pH and temperature not specified in the publication); Klebsiella pneumoniae [Jiang 2016]
- 4.51 µmol/min/mg; Clostridium butyricum [Malaoui 2000]
- 4.51 µmol/min/mg (pH and temperature not specified in the publication); Clostridium butyricum [Jiang 2016]
- 49.5 µmol/min/mg (reduction of 3-hydroxypropanal, pH 8.0, 37°C); Citrobacter freundii [Qi 2013]
- 52.7 µmol/min/mg (purified recombinant His-tagged enzyme, substrate 3-hydroxypropanal, pH 7.5, 37°C); Levilactobacillus brevis [Qi 2016]
- 6.5 µmol/min/mg (with acetone as substrate, at pH 9.0 and 37°C); Clostridium butyricum [Yun 2018]
- 7.28 µmol/min/mg (pH and temperature not specified in the publication); Levilactobacillus brevis [Jiang 2016]
- 7.3 µmol/min/mg; Limosilactobacillus reuteri [Talarico 1990]
- 7.8 µmol/min/mg (with hydroxyacetone as substrate, at pH 9.0 and 37°C); Clostridium butyricum [Yun 2018]
- 7.9 µmol/min/mg (with propane-1,3-diol as substrate, at pH 11.0 and 30°C); Clostridium butyricum [Yun 2018]
- 77.9 µmol/min/mg (oxidation of propane-1,3-diol, pH 10.5, 25°C); Citrobacter freundii [Qi 2013]
- 89.7 µmol/min/mg (purified recombinant His-tagged enzyme, substrate 3-hydroxypropanal, pH 7.0, 37°C); Klebsiella pneumoniae [Lama 2015]
- 9.6 µmol/min/mg (recombinant enzyme); Klebsiella pneumoniae [Wang 2007]
- 9.85 µmol/min/mg (pH and temperature not specified in the publication); Klebsiella pneumoniae [Jiang 2016]
- 90.9 µmol/min/mg; Citrobacter freundii [Daniel 1995]

Function:
- enzyme homology modeling and docking studies; Klebsiella pneumoniae [Lama 2015]
- the active site of PDOR is composed of the following amino acid residues, Asp32, Gly92, Gly93, Ser94, Thr134, Thr135, Thr138, Val146, Lys155, Leu177, Asp189, Leu182, Gln193, His258, and His272, which include the binding sites of Fe2+ and the cofactor NAD(H); Levilactobacillus brevis [Qi 2016]
- evolution (PDOR belongs to the Fe-NAD-dependent alcohol dehydrogenase third family, and it is also a typical iron-ion activation-type dehydrogenase); Klebsiella pneumoniae, Pantoea agglomerans, Clostridium pasteurianum, Levilactobacillus brevis, Clostridium butyricum, Citrobacter freundii, Lentilactobacillus buchneri, Clostridium perfringens, Thermotoga maritima, Limosilactobacillus reuteri [Jiang 2016]
- evolution (enzyme PDOR shows high similarity with member of the family of type III alcohol dehydrogenases. PDOR requires NAD(H) as a cofactor, but the highly conserved NAD(H) binding fingerprint pattern G-X-G-X-X-G is not present in the amino acid sequence. This is also characteristic of most type III alcohol dehydrogenases); Citrobacter freundii [Qi 2014]
- evolution (the enzyme belongs to the type III alcohol dehydrogenases); Levilactobacillus brevis [Qi 2016]
- malfunction (accumulation of 3-HPA can inhibit the activity of glycerol dehydratase to prevent the growth of bacteria and result in reducing the production of propane-1,3-diol, leading to a major influence in the production of propane-1,3-diol); Clostridium pasteurianum [Jiang 2016]
- malfunction (accumulation of 3-hydroxypropanal can inhibit the activity of glycerol dehydratase to prevent the growth of bacteria and result in reducing the production of propane-1,3-diol, leading to a major influence in the production of propane-1,3-diol); Klebsiella pneumoniae, Pantoea agglomerans, Levilactobacillus brevis, Clostridium butyricum, Citrobacter freundii, Lentilactobacillus buchneri, Clostridium perfringens, Thermotoga maritima, Limosilactobacillus reuteri [Jiang 2016]
- metabolism (1,3-propanediol oxidoreductase (PDOR) is the rate-limiting enzyme in 1,3-propandiol synthesis biological pathway. 3-Hydroxypropanal is an intermediary metabolite in the 1,3-propanediol synthesis pathway. It is also an inhibitor to the activity of glycerol dehydratase (GDHt) and PDOR. PDOR is the key rate-limiting enzyme of the 3-HPA transformation and 1,3-PD formation when high concentration of glycerol is used in fermentation); Citrobacter freundii [Qi 2014]
- metabolism (glycerol dehydratase, 1,3-propanediol dehydrogenase, and glycerol dehydrogenase are key enzymes in glycerol bioconversion into 1,3-propanediol and dihydroxyacetone); Klebsiella pneumoniae, Pantoea agglomerans, Clostridium pasteurianum, Levilactobacillus brevis, Clostridium butyricum, Citrobacter freundii, Lentilactobacillus buchneri, Clostridium perfringens, Thermotoga maritima, Limosilactobacillus reuteri [Jiang 2016]
- physiological function (Klebsiella pneumoniae converts 3 hydroxypropionaldehyde (3-HPA) to 1,3-propanediol (1,3-PD) during microbial production of 1,3-PD from glycerol); Klebsiella pneumoniae [Lama 2015]
- physiological function (growth behaviour on glucose is comparable between the wild type and a ORF lr1734 deletion mutant. On glucose + glycerol, the exponential growth rate of the wild type and the deletion mutant are similar. Glycerol addition results in decreased ethanol production both in the wild type and mutant. During biotechnological 3-hydroxypropanal production using non-growing cells, the ratio 3-hydroxypropanal to 1,3-propanediol is approximately 7 in the wild type, whereas this ratio is 12.5 in the mutant lacking lr_1734); Limosilactobacillus reuteri [Stevens 2011]
- physiological function (growth behaviour on glucose is comparable between the wild type and a mutant strain lacking ORF lr0030. On glucose plus glycerol, the exponential growth rate of the lr_0030 mutant is lower compared to the wild type. Glycerol addition results in decreased ethanol production in the wild type, but not in lr_0030 mutant. Activity measurements using 3-hydrxypropanal as a substrate reveal lower activity of lr_0030 mutant extracts from exponential growing cells compared to wild type. During biotechnological 3-hydroxypropanal production using non-growing cells, the ratio 3-hydroxypropanal to 1,3-propanediol is approximately 7 in the wild type and lr_0030 mutant); Limosilactobacillus reuteri [Stevens 2011]

Expression:
- up-regulated (in M1 medium containing 20 g/l glycerol and starch free fiberor xylan as supplement, the transcription level of the enzyme gene is 4.2-6.2 times higher than in glycerol alone and cellulose-supplemented glycerol); Clostridium butyricum [Apiwatanapiwat 2018]

Variants:
- Klebsiella pneumoniae AK mutant strain defective in 1,3-PD oxidoreductase activity (DhaT). The Escherichia coli yqhD homolog can replace the function of DhaT. The yqhD homolog restores propane-1,3-diol production and 1,3-PD oxidoreductase activity in the mutant Klebsiella pneumoniae strain defective in DhaT. Level of propane-1,3-diol production during batch fermentation in the recombinant strain is comparable to that of the parent strain; Klebsiella pneumoniae [Seo 2009b]
- Klebsiella pneumoniae mutant strain AK (dhaD and dhaK replaced with the lacZ promoter-apramycin resistance gene cassette, such that the lacZ promoter is inserted in front of dhaB) and mutant strain AR (deletion of the dhaR gene and replaced with the lacZ promoter-apramycin resistance gene cassette, defective in the oxidative branch and in the reductive branch due to the loss of the dhaT and orfWX). propane-1,3-diol is still produced at lower level in the mutant strains, even though dhaT is removed, thus a a putative oxidoreductase may catalyze the production of propane-1,3-diol at lower level compared to DhaT. Dramatic increase in the production of propane-1,3-diol in the recombinant strains harboring the plasmid pBR-dhaT or pBR-dhaT-orfWX, which contain dhaT. Amount of propane-1,3-diol produced is lower in the AK and AR strain, which is harboring pBR-dhaT-orfWX (5.2 g/l), than the corresponding Cu, which is harboring pBR-dhaT-orfWX (7.7 g/l). During fermentation, the production yield is higher in the AK strain (0.57 mol/mol) than the Cu strain (0.47 mol/mol) harboring pBR-dhaT-orfWX; Klebsiella pneumoniae [Seo 2009a]
- engineering of a strain for optimized elimination of 3-hydroxypropionaldehyde, an inhibitory intermediary metabolite in the 1,3-propanediol synthesis pathway, from the broth during fermentation process of raw material required for the synthesis of polytrimethylene terephthalate and other polyester fibers, overview; Klebsiella pneumoniae [Hao 2008a]
- the PDOR isozyme activity increases 4.6times, when the yqhD gene is expressed in the Klebsiella pneumoniae mutant strains AK, which is a knockout mutant of the GDH and PDOR; Klebsiella pneumoniae [Jiang 2016]
- D41A (mutation for relaxation of the coenzyme specificity, weakens the repulsion between Asp41 and the phosphate group esterified to the 2-hydroxyl group of the ribose at the adenine end of NADPH); Klebsiella pneumoniae [Ma 2010b]
- D41G (mutation for relaxation of the coenzyme specificity, weakens the repulsion between Asp41 and the phosphate group esterified to the 2-hydroxyl group of the ribose at the adenine end of NADPH); Klebsiella pneumoniae [Ma 2010b]
- nore (expression of the Clostridumm butyricum enzyme in Clostridium acetobutylicum strain DG1(pSPD5) leads to functional reduction of glycerol to 1,3-propanediol in a two-step process, the first step of glycerol reduction to 3-hydroxypropionaldehyde, which is then reduced to 1,3-propanediol, is performed by the B12-independent glycerol dehydratase); Clostridium butyricum [Gonzalez-Pajuelo 2006]

Subunits:
- determination of secondary enzyme structure, 3D-modeling; Klebsiella pneumoniae [Zheng 2004]
- octamer or decamer of identical subunits; Clostridium butyricum [Malaoui 2000]
- x * 41544, sequence calculation; Klebsiella pneumoniae [Marcal 2007]
- x * 42000, SDS-PAGE; Citrobacter freundii [Qi 2013]
- x * 42000, calculated from amino acid sequence; Clostridium butyricum [Yun 2018]
- x * 42000, recombinant enzyme, SDS-PAGE; Klebsiella pneumoniae [Fenghuan 2005]
- x * 42500, recombinant His-tagged enzyme, SDS-PAGE, x * 41993, sequence calculation; Levilactobacillus brevis [Qi 2016]
- x * 46000, recombinant enzyme, SDS-PAGE; Clostridium butyricum [Yun 2018]
- decamer (crystallography or gel filtration); Klebsiella pneumoniae [Marcal 2009]
- dimer (2 * 42200, calculated, 2 * 43000, SDS-PAGE of recombinant His-tagged protein); Oenococcus oeni [Elleuche 2013]
- hexamer or octamer (6 * or 8 * 45000, SDS-PAGE); Klebsiella pneumoniae [Johnson 1987]
- homodecamer (10 * 42927, sequence calculation, 10 * 43000, recombinant His6-tagged enzyme, SDS-PAGE); Citrobacter freundii [Qi 2014]
- monomer (1 * 43000, calculated); Aquifex aeolicus [Jeyakanthan 2010]
- octamer (8 * 43400, SDS-PAGE); Citrobacter freundii [Daniel 1995]
- octamer (x * 42000 + x * 46000, SDS-PAGE); Levilactobacillus brevis, Lentilactobacillus buchneri [Veiga-da-Cunha 1992]
- oligomer (x * 38500); Pantoea agglomerans [Jiang 2016]
- oligomer (x * 41000-46000); Levilactobacillus brevis [Jiang 2016]
- oligomer (x * 41500); Klebsiella pneumoniae [Jiang 2016]
- oligomer (x * 42000); Klebsiella pneumoniae, Clostridium butyricum [Jiang 2016]
- oligomer (x * 43400); Citrobacter freundii [Jiang 2016]
- tetramer (4 * 42000, SDS-PAGE); Limosilactobacillus reuteri [Talarico 1990]

References:
[Johnson 1987] Johnson, E.A.; Lin, E.C.C. Klebsiella pneumoniae 1,3-propanediol:NAD+ oxidoreductase (1987), J. Bacteriol., 169, 2050-2054.
[Talarico 1990] Talarico, T.L.; Axelsson, L.T.; Novotny, J.; Fiuzat, M.; Dobrogosz, W.J. Utilization of glycerol as a hydrogen acceptor by Lactobacillus reuteri: purification of 1,3-propanediol:NAD+ oxidoreductase (1990), Appl. Environ. Microbiol., 56, 943-948.
[Daniel 1995] Daniel, R.; Boenigk, R.; Gottschalk, G. Purification of 1,3-propanediol dehydrogenase from Citrobacter freundii and cloning, sequencing, and overexpression of the corresponding gene in Escherichia coli (1995), J. Bacteriol., 177, 2151-2156.
[Luers 1997] Luers, F.; Seyfried, M.; Daniel, R.; Gottschalk, G. Glycerol conversion to 1,3-propanediol by Clostridium pasteurianum: cloning and expression of the gene encoding 1,3-propanediol dehydrogenase (1997), FEMS Microbiol. Lett., 154, 337-345.
[Malaoui 2000] Malaoui, H.; Marczak, R. Purification and characterization of the 1,3-propanediol dehydrogenase of Clostridium butyricum E5 (2000), Enzyme Microb. Technol., 27, 399-405.
[Veiga-da-Cunha 1992] Veiga-da-Cunha, M.; Foster, M.A. 1,3-Propanediol:NAD+ oxidoreductases of Lactobacillus brevis and Lactobacillus buchneri (1992), Appl. Environ. Microbiol., 58, 2005-2010.
[Zheng 2004] Zheng, Y.; Yang, C.; Baishan, F. Cloning and sequence analysis of the dhaT gene of the 1,3-propanediol regulon from Klebsiella pneumoniae (2004), Biotechnol. Lett., 26, 251-255.
[Schwarzenbacher 2003] Schwarzenbacher, R.; von Delft, F.; Canaves, J.M.; Brinen, L.S.; Dai, X.; Deacon, A.M.; Elsliger, M.A.; Eshaghi, S.; Floyd, R.; Godzik, A.; Grittini, C.; Grzechnik, S.K.; Guda, C.; Jaroszewski, L.; Karlak, C.; Klock, H.E.; Koesema, E.; Kovarik, J.S.; Kreusch, A.; Kuhn, P.; Lesley, S.A.; McMullan, D.; McPhillips, T.M.; Miller, M.A.; Miller, M.D.; Morse, A.; Moy, K.; Ouyang, J.; Page, R.; Robb, A.; Rodrigues, K.; Selby, T.L.; Spraggon, G.; Stevens, R.C.; van den Bedem, H.; Velasquez, J.; Vincent, J.; Wang, X.; West, B.; Wolf, G.; Hodgson, K.O.; Wooley, J.; Wilson, I.A. Crystal structure of an iron-containing 1,3-propanediol dehydrogenase (TM0920) from Thermotoga maritima at 1.3 A resolution (2003), Proteins, 54, 174-177.
[Nemeth 2003] Nemeth, A.; Kupcsulik, B.; Sevella, B. 1,3-Propanediol oxidoreductase production with Klebsiella pneumoniae DSM2026 (2003), World J. Microbiol. Biotechnol., 19, 659-663.
[Lin 2005] Lin, R.; Liu, H.; Hao, J.; Cheng, K.; Liu, D. Enhancement of 1,3-propanediol production by Klebsiella pneumoniae with fumarate addition (2005), Biotechnol. Lett., 27, 1755-1759.
[Gonzalez-Pajuelo 2006] Gonzalez-Pajuelo, M.; Meynial-Salles, I.; Mendes, F.; Soucaille, P.; Vasconcelos, I. Microbial conversion of glycerol to 1,3-propanediol: physiological comparison of a natural producer, Clostridium butyricum VPI 3266, and an engineered strain, Clostridium acetobutylicum DG1(pSPD5) (2006), Appl. Environ. Microbiol., 72, 96-101.
[Fenghuan 2005] Fenghuan, W.; Huijin, Q.; He, H.; Tan, T. High-level expression of the 1,3-propanediol oxidoreductase from Klebsiella pneumoniae in Escherichia coli (2005), Mol. Biotechnol., 31, 211-219.
[Wang 2007] Wang, F.; Qu, H.; Zhang, D.; Tian, P.; Tan, T. Production of 1,3-propanediol from glycerol by recombinant E. coli using incompatible plasmids system (2007), Mol. Biotechnol., 37, 112-119.
[Marcal 2007] Marcal, D.; Rego, A.T.; Fogg, M.J.; Wilson, K.S.; Carrondo, M.A.; Enguita, F.J. Crystallization and preliminary X-ray characterization of 1,3-propanediol dehydrogenase from the human pathogen Klebsiella pneumoniae (2007), Acta Crystallogr. Sect. F, 63, 249-251.
[Nemeth 2008] Nemeth, A.; Sevella, B. Development of a new bioprocess for production of 1,3-propanediol I.: modeling of glycerol bioconversion to 1,3-propanediol with Klebsiella pneumoniae enzymes (2008), Appl. Biochem. Biotechnol., 144, 47-58.
[Hao 2008a] Hao, J.; Wang, W.; Tian, J.; Li, J.; Liu, D. Decrease of 3-hydroxypropionaldehyde accumulation in 1,3-propanediol production by over-expressing dhaT gene in Klebsiella pneumoniae TUAC01 (2008), J. Ind. Microbiol. Biotechnol., 35, 735-741.
[Tang 2009] Tang, X.; Tan, Y.; Zhu, H.; Zhao, K.; Shen, W. Microbial conversion of glycerol to 1,3-propanediol by an engineered strain of Escherichia coli (2009), Appl. Environ. Microbiol., 75, 1628-1634.
[Seo 2009a] Seo, M.Y.; Seo, J.W.; Heo, S.Y.; Baek, J.O.; Rairakhwada, D.; Oh, B.R.; Seo, P.S.; Choi, M.H.; Kim, C.H. Elimination of by-product formation during production of propane-1,3-diol in Klebsiella pneumoniae by inactivation of glycerol oxidative pathway (2009), Appl. Microbiol. Biotechnol., 84, 527-534.
[Seo 2009b] Seo, J.W.; Seo, M.Y.; Oh, B.R.; Heo, S.Y.; Baek, J.O.; Rairakhwada, D.; Luo, L.H.; Hong, W.K.; Kim, C.H. Identification and utilization of a 1,3-propanediol oxidoreductase isoenzyme for production of 1,3-propanediol from glycerol in Klebsiella pneumoniae (2009), Appl. Microbiol. Biotechnol., 85, 659-666.
[Chen 2009] Chen, Z.; Liu, H.; Liu, D. Regulation of 3-hydroxypropionaldehyde accumulation in Klebsiella pneumoniae by overexpression of dhaT and dhaD genes (2009), Enzyme Microb. Technol., 45, 305-309.
[Marcal 2009] Marcal, D.; Rego, A.T.; Carrondo, M.A.; Enguita, F.J. 1,3-Propanediol dehydrogenase from Klebsiella pneumoniae: decameric quaternary structure and possible subunit cooperativity (2009), J. Bacteriol., 191, 1143-1151.
[Zhao 2009b] Zhao, L.; Ma, X.; Zheng, Y.; Zhang, J.; Wei, G.; Wei, D. Over-expression of glycerol dehydrogenase and 1,3-propanediol oxidoreductase in Klebsiella pneumoniae and their effects on conversion of glycerol into 1,3-propanediol in resting cell system (2009), J. Chem. Technol. Biotechnol., 84, 626-632.
[Hao 2008b] Hao, J.; Lin, R.; Zheng, Z.; Sun, Y.; Liu, D. 3-Hydroxypropionaldehyde guided glycerol feeding strategy in aerobic 1,3-propanediol production by Klebsiella pneumoniae (2008), J. Ind. Microbiol. Biotechnol., 35, 1615-1624.
[Jeyakanthan 2010] Jeyakanthan, J.; Thamotharan, S.; Panjikar, S.; Kitamura, Y.; Nakagawa, N.; Shinkai, A.; Kuramitsu, S.; Yokoyama, S. Expression, purification and X-ray analysis of 1,3-propanediol dehydrogenase (Aq_1145) from Aquifex aeolicus VF5 (2010), Acta Crystallogr. Sect. F, 66, 184-186.
[Ma 2010b] Ma, C.; Zhang, L.; Dai, J.; Xiu, Z. Relaxing the coenzyme specificity of 1,3-propanediol oxidoreductase from Klebsiella pneumoniae by rational design (2010), J. Biotechnol., 146, 173-178.
[Elleuche 2013] Elleuche, S.; Fodor, K.; Klippel, B.; von der Heyde, A.; Wilmanns, M.; Antranikian, G. Structural and biochemical characterisation of a NAD+-dependent alcohol dehydrogenase from Oenococcus oeni as a new model molecule for industrial biotechnology applications (2013), Appl. Microbiol. Biotechnol., 97, 8963-8975.
[Stevens 2011] Stevens, M.J.; Vollenweider, S.; Meile, L.; Lacroix, C. 1,3-Propanediol dehydrogenases in Lactobacillus reuteri: impact on central metabolism and 3-hydroxypropionaldehyde production (2011), Microb. Cell Fact., 10, 61.
[Qi 2013] Qi, X.; Deng, W.; Wang, F.; Guo, Q.; Chen, H.; Wang, L.; He, X.; Huang, R. Molecular cloning, co-expression, and characterization of glycerol dehydratase and 1,3-propanediol dehydrogenase from Citrobacter freundii (2013), Mol. Biotechnol., 54, 469-474.
[Qi 2016] Qi, X.; Yun, J.; Qi, Y.; Zhang, H.; Wang, F.; Guo, Q.; Cao, Z. Expression and characterization of a novel 1,3-propanediol dehydrogenase from Lactobacillus brevis (2016), Appl. Biochem. Biotechnol., 179, 959-972.
[Jiang 2016] Jiang, W.; Wang, S.; Wang, Y.; Fang, B. Key enzymes catalyzing glycerol to 1,3-propanediol (2016), Biotechnol. Biofuels, 9, 57.
[Lama 2015] Lama, S.; Ro, S.; Seol, E.; Sekar, B.; Ainala, S.; Thangappan, J.; Song, H.; Seung, D.; Park, S. Characterization of 1,3-propanediol oxidoreductase (DhaT) from Klebsiella pneumoniae J2B (2015), Biotechnol. Bioprocess Eng., 20, 971-979.
[Qi 2014] Qi, X.; Zhu, J.; Luo, Y.; Lin, J.; Wang, X.; Ju, Z.; Chen, F.; Zhu, X.; Chen, H.; Sun, W.; Wang, L. Overexpression and characterization of the gene encoding 1,3-propanediol oxidoreductase of Citrobacter freundii (2014), Key Eng. Mater., 636, 121-124.
[Yun 2018] Yun, J.; Yang, M.; Magocha, T.A.; Zhang, H.; Xue, Y.; Zhang, G.; Qi, X.; Sun, W. Production of 1,3-propanediol using a novel 1,3-propanediol dehydrogenase from isolated Clostridium butyricum and co-biotransformation of whole cells (2018), Biores. Technol., 247, 838-843 .
[Apiwatanapiwat 2018] Apiwatanapiwat, W.; Vaithanomsat, P.; Thanapase, W.; Ratanakhanokchai, K.; Kosugi, A. Xylan supplement improves 1,3-propanediol fermentation by Clostridium butyricum (2018), J. Biosci. Bioeng., 125, 662-668 .